coptisine
Rattus norvegicus, Comparative Toxicogenomics Database, MeSH C034384

Coptisine results in increased expression of mRNA:
- Abcb1a, Abcb1b (PMID 20410605)

Coptisine results in increased expression of protein:
- Abcb1a, Abcb1b (PMID 20410605)

Interactions in context:
- Dactinomycin inhibits the reaction [coptisine results in increased expression of ABCB1A mRNA] (PMID 20410605)
- Dactinomycin inhibits the reaction [coptisine results in increased expression of ABCB1B mRNA] (PMID 20410605)

Effects on cell and tissue processes:
- coptisine results in increased xenobiotic detoxification by transmembrane export across the plasma membrane, in Muscle, Smooth, Vascular, Cell Line (PMID 20410605)
- coptisine results in increased xenobiotic detoxification by transmembrane export across the plasma membrane, in Fibroblasts, Cell Line (PMID 20410605)
- coptisine results in increased xenobiotic detoxification by transmembrane export across the plasma membrane, in Hepatocytes, Cell Line, Tumor (PMID 20410605)
- [coptisine results in increased xenobiotic detoxification by transmembrane export across the plasma membrane] which results in increased export of Fluorescent Dyes, in Muscle, Smooth, Vascular, Cell Line (PMID 20410605)
- [coptisine results in increased xenobiotic detoxification by transmembrane export across the plasma membrane] which results in increased export of Fluorescent Dyes, in Fibroblasts, Cell Line (PMID 20410605)
- [coptisine results in increased xenobiotic detoxification by transmembrane export across the plasma membrane] which results in increased export of Fluorescent Dyes, in Hepatocytes, Cell Line, Tumor (PMID 20410605)
